Organism: Solanum commersonii (Commerson's wild potato) (Commerson's nightshade)

Member: Stearoyl-[acyl-carrier-protein] 9-desaturase, chloroplastic, UniProt Q41319, EC 1.14.19.2
  octadecanoyl-[ACP] + 2 reduced [2Fe-2S]-[ferredoxin] + O2 + 2 H(+) = (9Z)-octadecenoyl-[ACP] + 2 oxidized [2Fe-2S]-[ferredoxin] + 2 H2O [RHEA:11776]
  Cofactors: Fe(2+)
  Location: Plastid, chloroplast. Plastid
  Function: Converts stearoyl-ACP to oleoyl-ACP by introduction of a cis double bond between carbons 9 and 10 of the acyl chain.

Pathway: fatty acid metabolism (lipid metabolism) in Solanum commersonii (Commerson's wild potato) (Commerson's nightshade).
